# IAV NS1 to RIG-I-like receptor signaling pathway
KEGG network element N00728, Homo sapiens
Type: Pathogen

[Definition]
NS1 -| RIGI

[Steps]
1) NS1 inhibits RIGI.

[Perturbants]
- K19396 (NS1)  NS1; Influenza A virus non-structural protein 1

[Genes]
- RIGI; RNA sensor RIG-I (GeneID 23586)

[Network maps]
- RLR signaling (nt06519)
- Influenza A virus (IAV) (nt06170)

[Pathways]
- Influenza A (hsa05164)

[Diseases]
- Influenza (H00398)

[References]
- Pichlmair A et al. RIG-I-mediated antiviral responses to single-stranded RNA bearing 5'-phosphates. Science 314:997-1001 (2006) doi:10.1126/science.1132998
- Hale BG et al. Innate immune evasion strategies of influenza viruses. Future Microbiol 5:23-41 (2010) doi:10.2217/fmb.09.108
- van de Sandt CE et al. Evasion of influenza A viruses from innate and adaptive immune responses. Viruses 4:1438-76 (2012) doi:10.3390/v4091438
- Long JS et al. Host and viral determinants of influenza A virus species specificity. Nat Rev Microbiol 17:67-81 (2019) doi:10.1038/s41579-018-0115-z
